sn-1 linoleoyl-lipid 6-desaturase
Rhea reaction RHEA:46780

Enzyme classification: EC 1.14.19.46, sn-1 linoleoyl-lipid 6-desaturase
Equation: a 1-[(9Z,12Z)-octadecdienoyl]-2-acyl-glycerolipid + 2 reduced [2Fe-2S]-[ferredoxin] + O2 + 2 H(+) = a 1-[(6Z,9Z,12Z)-octadectrienoyl]-2-acyl-glycerolipid + 2 oxidized [2Fe-2S]-[ferredoxin] + 2 H2O
Left side:
- a 1-[(9Z,12Z)-octadecdienoyl]-2-acyl-glycerolipid [1-linoleoyl-2-acylglycerolipid]: CHEBI:87010; formula C22H36O5R2, charge 0; SMILES *OC[C@@H](COC(=O)CCCCCCC/C=C\C/C=C\CCCCC)OC(*)=O
- O2 [dioxygen]: CHEBI:15379; formula O2, charge 0; SMILES O=O
- 2 x reduced [2Fe-2S]-[ferredoxin]: GENERIC:10001; reactive part [2Fe-2S](1+) (CHEBI:33738)
- 2 x H(+) [hydron]: CHEBI:15378; formula H, charge 1; SMILES [H+]
Right side:
- a 1-[(6Z,9Z,12Z)-octadectrienoyl]-2-acyl-glycerolipid [1-γ-linolenoyl 2-acylglycerolipid]: CHEBI:87017; formula C22H34O5R2, charge 0; SMILES *OC[C@@H](COC(=O)CCCC/C=C\C/C=C\C/C=C\CCCCC)OC(*)=O
- 2 x oxidized [2Fe-2S]-[ferredoxin]: GENERIC:10000; reactive part [2Fe-2S](2+) (CHEBI:33737)
- 2 x H2O [water]: CHEBI:15377; formula H2O, charge 0; SMILES O
Reaction SMILES (left to right): *OC[C@@H](COC(=O)CCCCCCC/C=C\C/C=C\CCCCC)OC(*)=O.S1[Fe]S[Fe+]1.S1[Fe]S[Fe+]1.O=O.[H+].[H+]>>*OC[C@@H](COC(=O)CCCC/C=C\C/C=C\C/C=C\CCCCC)OC(*)=O.S1[Fe+]S[Fe+]1.S1[Fe+]S[Fe+]1.[H]O[H].[H]O[H]
Status: approved, chemically balanced.
Cross-references: MetaCyc RXN-16385

Enzymes curated in Swiss-Prot (2 proteins, 2 organisms):
- Limnospira platensis (Arthrospira platensis): desD, sn-1 linoleoyl-lipid 6-desaturase (Q54795; physiological direction left-to-right; experimental; PMID:15241633, PMID:15560373)
- Synechocystis sp. (strain ATCC 27184 / PCC 6803 / Kazusa): desD, sn-1 linoleoyl-lipid 6-desaturase (Q08871; physiological direction left-to-right; experimental; PMID:8978669, PMID:8389613)

Literature: PMID:16328883, PMID:12231903, PMID:9630958
